# Sitaxentan
KEGG drug group DG00267

[Class]
  Cardiovascular agent
  DG01502  Endothelin receptor antagonist

[Members]
  D07171  Sitaxentan (USAN/INN)
  D08517  Sitaxentan sodium (USAN)

[Comment]
  ATC code: C02KX03
